MNXR186950: reaction in the MetaNetX namespace

Reaction: Reduced flavin + O2 + castasterone = Flavin + 26-hydroxycastasterone + H2O
Not balanced or not checked.
Compounds:
- Reduced flavin (MNXM728242; seedM:cpd21035), C12H11N4O2*, charge 0, SMILES [*]N1C2=CC(C)=C(C)C=C2NC2C(=O)NC(=O)N=C21
- O2 (MNXM735438; chebi:15379), O2, charge 0, SMILES O=O
- castasterone (MNXM736443; chebi:23051), C28H48O5, charge 0, SMILES CC(C)[C@H](C)[C@@H](O)[C@H](O)[C@@H](C)[C@H]1CC[C@H]2[C@@H]3CC(=O)[C@H]4C[C@H](O)[C@H](O)C[C@]4(C)[C@H]3CC[C@]12C
- Flavin (MNXM729101; seedM:cpd11630), C12H9N4O2*, charge 0, SMILES [*]N1C2=CC(C)=C(C)C=C2N=C2C(=O)NC(=O)N=C21
- 26-hydroxycastasterone (MNXM741802; metacycM:CPD-12500), C28H48O6, charge 0, SMILES CC(CO)[C@H](C)[C@@H](O)[C@H](O)[C@@H](C)C1CCC2C3CC(=O)[C@H]4C[C@H](O)[C@H](O)C[C@]4(C)C3CC[C@@]21C
- H2O (WATER; mnx:WATER), H2O, charge 0, SMILES [H]O[H]

The same reaction in each source database:
- ModelSEED rxn46580: O2 + Castasterone + Reduced flavin = H2O + H+ + Flavin + 26-Hydroxycastasterone
